# Regadenoson
KEGG drug group DG03262

## Members
D12568  Regadenoson (INN)  <US>
D05711  Regadenoson (USAN); Regadenoson hydrate (JAN)  <US>

## Comment
ATC code: C01EB21
